(6S)-5,6,7,8-tetrahydrobiopterin (cpd24149) in ModelSEED biochemistry

formula C9H15N5O3, charge 0, mass 241.0; SMILES C[C@H](O)[C@@H](O)[C@H]1CNc2nc(N)[nH]c(=O)c2N1; InChIKey FNKQXYHWGSIFBK-MRKVFDINSA-N

Synonyms: (6R)-L-threo-5,6,7,8-tetrahydrobiopterin; (6R)-2-amino-6-[(1S,2S)-1,2-dihydroxypropyl]-5,6,7,8-tetrahydropteridin-4(1H)-one; L-threo-5,6,7,8-tetrahydrobiopterin; L-threo-tetrahydrobiopterin

MetaCyc CPD-14054; ChEBI 64241

Consumed in:
- 2 NADP + (6S)-5,6,7,8-tetrahydrobiopterin <=> 2 NADPH + 2 H+ + 6-Pyruvoyltetrahydropterin (rxn23329, EC 1.1.1.325)
- NADP + (6S)-5,6,7,8-tetrahydrobiopterin <=> NADPH + H+ + 6-Lactoyl-5,6,7,8-tetrahydropterin (rxn23479, EC 1.1.1.325)